Mir696 (MGI:MGI:3718557)
Organism: Mus musculus
Type: Gene Ontology causal activity model

Annotated activities:
- Mir696 acts causally upstream of or within negative regulation of gene expression (input Ppargc1a) [PMID 20086200]
- Mir696 acts causally upstream of or within fatty acid oxidation [PMID 20086200]
- Mir696 acts causally upstream of or within response to muscle activity [PMID 20086200]
- Mir696 acts causally upstream of or within mitochondrion organization [PMID 20086200]